Curated chemical-gene interactions, Comparative Toxicogenomics Database
Organism: Homo sapiens

Interactions in context:
- AOX1 protein affects the metabolism of the compound (PMID 20444863)

Compound: 2-(4-(3-quinolin-6-ylmethyl-3H-(1,2,3)triazolo(4,5-b)pyrazin-5-yl)pyrazol-1-yl)ethanol (MeSH C558663)
